A KEGG reference pathway (all organisms)

Reaction sequence 1
1. Acetyl-CoA => Acetoacetyl-CoA. Reaction R00238: 2 Acetyl-CoA <=> CoA + Acetoacetyl-CoA [EC 2.3.1.16, 2.3.1.9]. Catalysed by acetyl-CoA C-acetyltransferase (ACAT, atoB, K00626). Genes: human ACAT1, ACAT2; budding yeast ERG10; Arabidopsis AACT1, ACAT2; E. coli atoB, yqeF.
2. Acetoacetyl-CoA => (R)-3-Hydroxybutanoyl-CoA. Reaction R01977: (R)-3-Hydroxybutanoyl-CoA + NADP+ <=> Acetoacetyl-CoA + NADPH + H+ [EC 1.1.1.36]. Catalysed by acetoacetyl-CoA reductase (phbB, K00023).
3. (R)-3-Hydroxybutanoyl-CoA => Crotonoyl-CoA. Reaction R03027: (R)-3-Hydroxybutanoyl-CoA <=> Crotonoyl-CoA + H2O [EC 4.2.1.55]. Catalysed by 3-hydroxybutyryl-CoA dehydratase (croR, K17865).
4. Crotonoyl-CoA => (2S)-Ethylmalonyl-CoA. Reaction R09291: (2S)-Ethylmalonyl-CoA + NADP+ <=> Crotonoyl-CoA + CO2 + NADPH + H+ [EC 1.3.1.85]. Catalysed by crotonyl-CoA carboxylase/reductase (ccr, K14446).
5. Reaction R09979: (2S)-Ethylmalonyl-CoA <=> (2R)-Ethylmalonyl-CoA [EC 5.1.99.1]. Catalysed by methylmalonyl-CoA/ethylmalonyl-CoA epimerase (MCEE, epi, K05606). Genes: human MCEE.
6. Reaction R09292: (2R)-Ethylmalonyl-CoA <=> (2S)-Methylsuccinyl-CoA [EC 5.4.99.63]. Catalysed by ethylmalonyl-CoA mutase (ecm, K14447).
7. (2S)-Methylsuccinyl-CoA => 2-Methylfumaryl-CoA. Reaction R09293: (2S)-Methylsuccinyl-CoA + Electron-transferring flavoprotein <=> 2-Methylfumaryl-CoA + Reduced electron-transferring flavoprotein [EC 1.3.8.12]. Catalysed by (2S)-methylsuccinyl-CoA dehydrogenase (mcd, K14448).
8. 2-Methylfumaryl-CoA => L-erythro-3-Methylmalyl-CoA. Reaction R05076: L-erythro-3-Methylmalyl-CoA <=> 2-Methylfumaryl-CoA + H2O [EC 4.2.1.148]. Catalysed by 2-methylfumaryl-CoA hydratase (mch, mcd, K14449).
9. L-erythro-3-Methylmalyl-CoA => Propanoyl-CoA + Glyoxylate. Reaction R00934: Propanoyl-CoA + Glyoxylate <=> L-erythro-3-Methylmalyl-CoA [EC 4.1.3.24]. Catalysed by malyl-CoA/(S)-citramalyl-CoA lyase (mcl, K08691); beta-methylmalyl-CoA/(S)-malyl-CoA lyase (mcl, K19281).
10. Glyoxylate <=> L-Malyl-CoA. Reaction R00473: L-Malyl-CoA <=> Acetyl-CoA + Glyoxylate [EC 4.1.3.24]. Catalysed by malyl-CoA/(S)-citramalyl-CoA lyase (mcl, K08691); bifunctional (S)-malyl-CoA lyase/thioesterase (aceB, K19282).
11. L-Malyl-CoA => (S)-Malate. Reaction R10612: L-Malyl-CoA + H2O <=> (S)-Malate + CoA [EC 3.1.2.30]. Catalysed by (3S)-malyl-CoA thioesterase (mcl2, K14451); bifunctional (S)-malyl-CoA lyase/thioesterase (aceB, K19282).
12. From the product of step 9: Propanoyl-CoA => (S)-Methylmalonyl-CoA. Reaction R01859: ATP + Propanoyl-CoA + HCO3- <=> ADP + Orthophosphate + (S)-Methylmalonyl-CoA [EC 6.4.1.3]. Catalysed by acetyl-CoA/propionyl-CoA carboxylase (K01964); propionyl-CoA carboxylase alpha subunit (PCCA, pccA, K01965); propionyl-CoA carboxylase beta subunit (PCCB, pccB, K01966); acetyl-CoA/propionyl-CoA/long-chain acyl-CoA carboxylase, biotin carboxylase, biotin carboxyl carrier protein (bccA, pccA, K11263); acetyl-CoA/propionyl-CoA carboxylase (K15036); biotin carboxyl carrier protein (K15037); acetyl-CoA/propionyl-CoA carboxylase carboxyl transferase subunit (accD6, K18472); acetyl-CoA/propionyl-CoA carboxylase carboxyl transferase subunit (pccB, K19312); acetyl-CoA/propionyl-CoA carboxylase, PccX subunit (pccX, K22568); propionyl-CoA/long-chain acyl-CoA carboxylase carboxyl transferase subunit (accD5, K27094); acyl-CoA carboxylase epsilon subunit (accE5, accE, K27095). Genes: human PCCA, PCCB.
13. (S)-Methylmalonyl-CoA => (R)-Methylmalonyl-CoA. Reaction R02765: (R)-Methylmalonyl-CoA <=> (S)-Methylmalonyl-CoA [EC 5.1.99.1]. Catalysed by methylmalonyl-CoA/ethylmalonyl-CoA epimerase (MCEE, epi, K05606). Genes: human MCEE.
14. Reaction R00833: (R)-Methylmalonyl-CoA <=> Succinyl-CoA [EC 5.4.99.2]. Catalysed by methylmalonyl-CoA mutase (MUT, K01847); methylmalonyl-CoA mutase, N-terminal domain (mcmA1, K01848); methylmalonyl-CoA mutase, C-terminal domain (mcmA2, K01849). Genes: human MMUT; E. coli scpA.

Reaction sequence 2
1. D-Ribulose 1,5-bisphosphate => 2-Phosphoglycolate + 3-Phospho-D-glycerate. Reaction R03140: D-Ribulose 1,5-bisphosphate + Oxygen <=> 3-Phospho-D-glycerate + 2-Phosphoglycolate [EC 4.1.1.39]. Catalysed by ribulose-bisphosphate carboxylase large chain (rbcL, cbbL, K01601); ribulose-bisphosphate carboxylase small chain (rbcS, cbbS, K01602). Genes: Arabidopsis rbcL, RBCS1A, RBCS3B, RBCS2B, RBCS1B.
2. 2-Phosphoglycolate => Glycolate. Reaction R01334: 2-Phosphoglycolate + H2O <=> Glycolate + Orthophosphate [EC 3.1.3.18]. Catalysed by phosphoglycolate phosphatase (gph, K01091); phosphoglycolate phosphatase (PGP, PGLP, K19269); phosphoglycolate phosphatase (pgp, K22223); phosphoglycolate phosphatase (K28203). Genes: human PGP; Arabidopsis PGLP1, AT5G36790, PGLP2; E. coli gph.
3. Reaction R00475: Glycolate + Oxygen <=> Glyoxylate + Hydrogen peroxide [EC 1.1.3.15]. Catalysed by glycolate dehydrogenase FAD-linked subunit (glcD, K00104); glycolate dehydrogenase FAD-binding subunit (glcE, K11472); glycolate dehydrogenase iron-sulfur subunit (glcF, K11473); (S)-2-hydroxy-acid oxidase (HAO, K11517). Genes: human HAO2, HAO1; Arabidopsis HAOX1, HAOX2, GOX2, GOX1, GOX3; E. coli glcD, glcE, glcF.
4. Hydrogen peroxide => Oxygen. Reaction R00009: 2 Hydrogen peroxide <=> Oxygen + 2 H2O [EC 1.11.1.21, 1.11.1.6]. Catalysed by catalase (katE, CAT, K03781). Genes: human CAT; budding yeast CTA1, CTT1; Arabidopsis CAT3, CAT1, CAT2; E. coli katE.
5. From the product of step 3: Glyoxylate + L-Glutamate => 2-Oxoglutarate + Glycine. Reaction R00372: Glycine + 2-Oxoglutarate <=> Glyoxylate + L-Glutamate [EC 2.6.1.4, 2.6.1.44, 2.6.1.-]. Catalysed by alanine-glyoxylate transaminase / (R)-3-amino-2-methylpropionate-pyruvate transaminase (AGXT2, K00827); alanine-glyoxylate transaminase / serine-glyoxylate transaminase / serine-pyruvate transaminase (AGXT, K00830); 2-aminoadipate transaminase (LYSN, K05825); glutamate--glyoxylate aminotransferase (GGAT, K14272); glyoxylate aminotransferase (K28204). Genes: human AGXT2, AGXT; budding yeast AGX1; Arabidopsis AGT3, PYD4, AGT2, AGT, GGT1, AOAT2.
Alternative to step 5: Glyoxylate => Glycine. Reaction R00369: L-Alanine + Glyoxylate <=> Pyruvate + Glycine [EC 2.6.1.44, 2.6.1.-]. Catalysed by alanine-glyoxylate transaminase / (R)-3-amino-2-methylpropionate-pyruvate transaminase (AGXT2, K00827); alanine-glyoxylate transaminase / serine-glyoxylate transaminase / serine-pyruvate transaminase (AGXT, K00830); 2-aminoadipate transaminase (LYSN, K05825); glutamate--glyoxylate aminotransferase (GGAT, K14272); glyoxylate aminotransferase (K28204). Genes: human AGXT2, AGXT; budding yeast AGX1; Arabidopsis AGT3, PYD4, AGT2, AGT, GGT1, AOAT2.
6. Glycine => L-Serine. Reaction R00945: 5,10-Methylenetetrahydrofolate + Glycine + H2O <=> Tetrahydrofolate + L-Serine [EC 2.1.2.1]. Catalysed by glycine hydroxymethyltransferase (glyA, SHMT, K00600). Genes: human SHMT1, SHMT2; budding yeast SHM1, SHM2; Arabidopsis SHM6, SHM7, EDA36, SHM4, SHM3, SHM1, SHM2; E. coli glyA.
7. Reaction R00588: L-Serine + Glyoxylate <=> Hydroxypyruvate + Glycine [EC 2.6.1.45]. Catalysed by alanine-glyoxylate transaminase / serine-glyoxylate transaminase / serine-pyruvate transaminase (AGXT, K00830). Genes: human AGXT; budding yeast AGX1; Arabidopsis AGT.
8. Hydroxypyruvate => D-Glycerate. Reaction R01388: D-Glycerate + NAD+ <=> Hydroxypyruvate + NADH + H+ [EC 1.1.1.26, 1.1.1.29, 1.1.1.81]. Catalysed by glyoxylate reductase (gyaR, GOR1, K00015); glycerate dehydrogenase (hprA, K00018); glyoxylate/hydroxypyruvate reductase (GRHPR, K00049); glyoxylate/hydroxypyruvate/2-ketogluconate reductase (ghrB, K00090); glyoxylate/hydroxypyruvate reductase (ghrA, K12972); glycerate dehydrogenase (HPR1, K15893); glyoxylate/hydroxypyruvate reductase (HPR2_3, K15919); hydroxypyruvate reductase (K22982). Genes: human GRHPR; budding yeast GOR1; Arabidopsis HPR, HPR3, AT1G79870; E. coli ghrB, ghrA. Alternatively: Reaction R01392: D-Glycerate + NADP+ <=> Hydroxypyruvate + NADPH + H+ [EC 1.1.1.79, 1.1.1.81]. Catalysed by glyoxylate/hydroxypyruvate reductase (GRHPR, K00049); glyoxylate/hydroxypyruvate/2-ketogluconate reductase (ghrB, K00090); glyoxylate/hydroxypyruvate reductase (ghrA, K12972); glyoxylate/hydroxypyruvate reductase (HPR2_3, K15919); glyoxylate/succinic semialdehyde reductase (GLYR, K18121); hydroxypyruvate reductase (K22982). Genes: human GRHPR; Arabidopsis HPR3, AT1G79870, GLYR2, GLYR1; E. coli ghrB, ghrA.
9. D-Glycerate => 3-Phospho-D-glycerate. Reaction R01514: ATP + D-Glycerate <=> ADP + 3-Phospho-D-glycerate [EC 2.7.1.31]. Catalysed by D-glycerate 3-kinase (GLYK, K15918). Genes: budding yeast TDA10; Arabidopsis AT1G80380.
10. From the product of step 7: Glycine => Ammonia. Reaction R01221: Glycine + Tetrahydrofolate + NAD+ <=> 5,10-Methylenetetrahydrofolate + Ammonia + CO2 + NADH + H+ [EC 1.4.1.27]. Catalysed by glycine cleavage system P protein (glycine dehydrogenase) (GLDC, gcvP, K00281); glycine cleavage system P protein (glycine dehydrogenase) subunit 1 (gcvPA, K00282); glycine cleavage system P protein (glycine dehydrogenase) subunit 2 (gcvPB, K00283); dihydrolipoyl dehydrogenase (DLD, lpd, K00382); glycine cleavage system T protein (aminomethyltransferase) (gcvT, AMT, K00605); glycine cleavage system H protein (gcvH, GCSH, K02437). Genes: human GLDC, DLD, AMT, 124908081, GCSH; budding yeast GCV2, LPD1, GCV1, GCV3; Arabidopsis GLDP2, GLDP1, mtLPD1, LPD1, mtLPD2, AT4G16155, AT1G11860, AT1G32470, AT2G35120, GDCH; E. coli gcvP, lpd, gcvT, gcvH.

Reaction sequence 3
1. Acetyl-CoA + Oxaloacetate <=> Citrate. Reaction R00351: Citrate + CoA <=> Acetyl-CoA + H2O + Oxaloacetate [EC 2.3.3.1, 2.3.3.16, 2.3.3.3, 2.3.3.5]. Catalysed by citrate synthase (CS, gltA, K01647); 2-methylcitrate synthase (prpC, K01659); 2-methylcitrate synthase (MCSA, K27797). Genes: human CS; budding yeast CIT2, CIT1, CIT3; Arabidopsis CSY3, ATCS, CSY1, CSY2, CSY5; E. coli gltA, prpC.
2. Citrate <=> cis-Aconitate. Reaction R01325: Citrate <=> cis-Aconitate + H2O [EC 4.2.1.3]. Catalysed by aconitate hydratase (ACO, K01681); aconitate hydratase 2 / 2-methylisocitrate dehydratase (acnB, K01682); aconitate hydratase A / 2-methylisocitrate dehydratase (acnA, K27802). Genes: human ACO1, ACO2; budding yeast ACO1; Arabidopsis ACO3, ACO2, ACO1; E. coli acnB, acnA.
3. cis-Aconitate <=> Isocitrate. Reaction R01900: Isocitrate <=> cis-Aconitate + H2O [EC 4.2.1.3]. Catalysed by aconitate hydratase (ACO, K01681); aconitate hydratase 2 / 2-methylisocitrate dehydratase (acnB, K01682); aconitate hydratase A / 2-methylisocitrate dehydratase (acnA, K27802). Genes: human ACO1, ACO2; budding yeast ACO1; Arabidopsis ACO3, ACO2, ACO1; E. coli acnB, acnA.
4. Isocitrate => Glyoxylate. Reaction R00479: Isocitrate <=> Succinate + Glyoxylate [EC 4.1.3.1]. Catalysed by isocitrate/methylisocitrate lyase (ICL, aceA, K01637). Genes: budding yeast ICL1, ICL2; Arabidopsis ICL; E. coli aceA.
5. Acetyl-CoA + Glyoxylate => (S)-Malate. Reaction R00472: (S)-Malate + CoA <=> Acetyl-CoA + H2O + Glyoxylate [EC 2.3.3.9]. Catalysed by malate synthase (aceB, glcB, K01638). Genes: budding yeast DAL7, MLS1; Arabidopsis MLS; E. coli glcB, aceB. Alternatively: Reaction R00473 (mcl, aceB), as in step 10 of reaction sequence 1. Then: Reaction R10612 (mcl2, aceB), as in step 11 of reaction sequence 1.
6. (S)-Malate <=> Oxaloacetate. Reaction R00342: (S)-Malate + NAD+ <=> Oxaloacetate + NADH + H+ [EC 1.1.1.299, 1.1.1.37]. Catalysed by malate dehydrogenase (mdh, K00024); malate dehydrogenase (MDH1, K00025); malate dehydrogenase (MDH2, K00026). Genes: human MDH1, MDH2; budding yeast MDH3, MDH1, MDH2; Arabidopsis c-NAD-MDH1, c-NAD-MDH2, c-NAD-MDH3, mMDH1, PMDH1, mMDH2, MDH, PMDH2; E. coli mdh.

Reaction sequence 4
1. Oxaloacetate + Acetyl-CoA <=> Citrate. Reaction R00351 (CS, prpC, MCSA), as in step 1 of reaction sequence 3.
2. Citrate <=> cis-Aconitate. Reaction R01325 (ACO, acnB, acnA), as in step 2 of reaction sequence 3.
3. cis-Aconitate <=> Isocitrate. Reaction R01900 (ACO, acnB, acnA), as in step 3 of reaction sequence 3.
4. Isocitrate => Oxalosuccinate. Reaction R01899: Isocitrate + NADP+ <=> Oxalosuccinate + NADPH + H+ [EC 1.1.1.42]. Catalysed by isocitrate dehydrogenase (IDH1, IDH2, K00031). Genes: human IDH1, IDH2; budding yeast IDP1, IDP2, IDP3; Arabidopsis ICDH, cICDH, AT5G14590; E. coli icd.
5. Oxalosuccinate => 2-Oxoglutarate. Reaction R00268: Oxalosuccinate <=> 2-Oxoglutarate + CO2 [EC 1.1.1.42]. Catalysed by isocitrate dehydrogenase (IDH1, IDH2, K00031). Genes: human IDH1, IDH2; budding yeast IDP1, IDP2, IDP3; Arabidopsis ICDH, cICDH, AT5G14590; E. coli icd.
6. 2-Oxoglutarate => L-Glutamate. Reaction R00248: L-Glutamate + NADP+ + H2O <=> 2-Oxoglutarate + Ammonia + NADPH + H+ [EC 1.4.1.13, 1.4.1.3, 1.4.1.4]. Catalysed by glutamate dehydrogenase (NAD(P)+) (GLUD1_2, gdhA, K00261). Genes: human GLUD1, GLUD2; Arabidopsis GDH3, GDH2, GDH1.
7. L-Glutamate => L-threo-3-Methylaspartate. Reaction R00262: L-threo-3-Methylaspartate <=> L-Glutamate [EC 5.4.99.1]. Catalysed by methylaspartate mutase sigma subunit (glmS, mutS, K01846); methylaspartate mutase epsilon subunit (glmE, mutE, K19268).
8. L-threo-3-Methylaspartate => Mesaconate. Reaction R03696: L-threo-3-Methylaspartate <=> Mesaconate + Ammonia [EC 4.3.1.2]. Catalysed by methylaspartate ammonia-lyase (mal, K04835).
9. Mesaconate => 2-Methylfumaryl-CoA. Reaction R10904: Succinyl-CoA + Mesaconate <=> Succinate + 2-Methylfumaryl-CoA [EC 2.8.3.26]. Catalysed by succinyl-CoA:mesaconate CoA transferase (mct, K19280).
10. 2-Methylfumaryl-CoA => L-erythro-3-Methylmalyl-CoA. Reaction R05076 (mch), as in step 8 of reaction sequence 1.
11. L-erythro-3-Methylmalyl-CoA => Glyoxylate. Reaction R00934 (mcl), as in step 9 of reaction sequence 1.
12. Glyoxylate + Acetyl-CoA <=> L-Malyl-CoA. Reaction R00473 (mcl, aceB), as in step 10 of reaction sequence 1.
13. L-Malyl-CoA => (S)-Malate. Reaction R10612 (mcl2, aceB), as in step 11 of reaction sequence 1.
14. (S)-Malate <=> Oxaloacetate. Reaction R00342 (mdh, MDH1, MDH2), as in step 6 of reaction sequence 3.

Further reactions
Glyoxylate => 2-Hydroxy-3-oxopropanoate. Reaction R00013: 2 Glyoxylate <=> 2-Hydroxy-3-oxopropanoate + CO2 [EC 4.1.1.47]. Catalysed by tartronate-semialdehyde synthase (gcl, K01608). Genes: E. coli gcl.
L-Aspartate + Glyoxylate => Glycine + Oxaloacetate. Reaction R00373: Glycine + Oxaloacetate <=> Glyoxylate + L-Aspartate [EC 2.6.1.35]. Catalysed by glycine---oxaloacetate transaminase (bhcA, K28179).
Glycine + Glyoxylate => D-erythro-3-Hydroxyaspartate. Reaction R09718: D-erythro-3-Hydroxyaspartate <=> Glycine + Glyoxylate [EC 4.1.3.41]. Catalysed by 3-hydroxy-D-aspartate aldolase (dhaa, bhcC, K18425).
D-erythro-3-Hydroxyaspartate => Iminoaspartate. Reaction R13464: D-erythro-3-Hydroxyaspartate <=> Iminoaspartate + H2O [EC 4.2.1.184]. Catalysed by (3S)-3-hydroxy-D-aspartate dehydratase (bhcB, K28180).
Iminoaspartate => L-Aspartate. Reaction R07410: L-Aspartate + NAD+ <=> Iminoaspartate + NADH + H+ [EC 1.4.1.21, 1.4.1.29, 1.4.1.-]. Catalysed by iminosuccinate reductase (bhcD, K28178).
Glyoxylate => Oxalate. Reaction R00466: Glyoxylate + Oxygen + H2O <=> Oxalate + Hydrogen peroxide [EC 1.2.3.5]. Enzyme: glyoxylate oxidase.
Oxalate => CO2. Reaction R00273: Oxalate + Oxygen <=> Hydrogen peroxide + 2 CO2 [EC 1.2.3.4]. Catalysed by oxalate oxidase (K28780).
Oxalate => Formate. Reaction R00522: Oxalate <=> Formate + CO2 [EC 4.1.1.2]. Catalysed by oxalate decarboxylase (oxdD, K01569).
Formate <=> Formyl phosphate. Reaction R00518: ATP + Formate <=> ADP + Formyl phosphate [EC 2.7.2.6]. Enzyme: formate kinase.
Formate <=> CO2. Reaction R00519: Formate + NAD+ <=> H+ + CO2 + NADH [EC 1.17.1.9]. Catalysed by formate dehydrogenase (FDH, K00122); formate dehydrogenase major subunit (fdoG, fdhF, K00123); formate dehydrogenase iron-sulfur subunit (fdoH, fdsB, K00124); formate dehydrogenase subunit delta (fdsD, K00126); formate dehydrogenase subunit gamma (fdoI, fdsG, K00127); formate dehydrogenase beta subunit (fdwB, K22515). Genes: budding yeast FDH1; Arabidopsis FDH; E. coli fdoG, fdoH, fdoI.
Formate => CO2. Reaction R03146: Formate + 2 Ferricytochrome b1 <=> CO2 + 2 Ferrocytochrome b1 + 2 H+ [EC 1.2.2.1]. Enzyme: formate dehydrogenase (cytochrome).
Oxalate => Oxalyl-CoA. Reaction R01558: ATP + Oxalate + CoA <=> AMP + Diphosphate + Oxalyl-CoA [EC 6.2.1.8]. Catalysed by oxalate---CoA ligase (AAE3, K22133). Genes: budding yeast PCS60; Arabidopsis AAE3.
Oxalyl-CoA => Formyl-CoA. Reaction R01908: Oxalyl-CoA <=> Formyl-CoA + CO2 [EC 4.1.1.8]. Catalysed by oxalyl-CoA decarboxylase (oxc, K01577). Genes: E. coli oxc.
Formyl-CoA => Formate. Reaction R00521: Formyl-CoA + H2O <=> CoA + Formate [EC 3.1.2.10]. Enzyme: formyl-CoA hydrolase.
Formyl-CoA => Oxalyl-CoA + Formate. Reaction R07290: Formyl-CoA + Oxalate <=> Formate + Oxalyl-CoA [EC 2.8.3.16]. Catalysed by formyl-CoA transferase (frc, K07749). Genes: E. coli frc.
Oxalate <=> Oxalyl-CoA. Reaction R01559: Succinyl-CoA + Oxalate <=> Succinate + Oxalyl-CoA [EC 2.8.3.2]. Enzyme: oxalate CoA-transferase.
Glyoxylate <=> Oxalyl-CoA. Reaction R00468: Glyoxylate + CoA + NADP+ <=> Oxalyl-CoA + NADPH + H+ [EC 1.2.1.17]. Enzyme: glyoxylate dehydrogenase (acylating).
2-Oxoglutarate + Glyoxylate => 2-Hydroxy-3-oxoadipate. Reaction R00474: 2-Hydroxy-3-oxoadipate + CO2 <=> 2-Oxoglutarate + Glyoxylate [EC 2.2.1.5]. Catalysed by multifunctional 2-oxoglutarate metabolism enzyme (kgd, K01616).
Butanoyl-CoA + Glyoxylate => 3-Ethylmalate. Reaction R01180: 3-Ethylmalate + CoA <=> Butanoyl-CoA + H2O + Glyoxylate [EC 2.3.3.7]. Enzyme: 4.1.3.11 Transferred to.
Pentanoyl-CoA + Glyoxylate => 3-Propylmalate. Reaction R03040: 3-Propylmalate + CoA <=> Pentanoyl-CoA + H2O + Glyoxylate [EC 2.3.3.12]. Enzyme: 4.1.3.12 Transferred to.
(S)-Malate => L-Malyl-CoA. Reaction R01256: ATP + (S)-Malate + CoA <=> ADP + Orthophosphate + L-Malyl-CoA [EC 6.2.1.9]. Catalysed by malate-CoA ligase subunit alpha (mtkB, K08692); malate-CoA ligase subunit beta (mtkA, K14067).
D-Ribulose 1,5-bisphosphate => D-Ribulose 1-phosphate. Reaction R13090: D-Ribulose 1,5-bisphosphate + H2O <=> D-Ribulose 1-phosphate + Orthophosphate [EC 3.1.3.109]. Catalysed by ribulose-1,5-bisphosphate 5-phosphatase (K26210).
Reaction R12696: D-Ribulose 1-phosphate <=> Glycerone phosphate + Glycolaldehyde [EC 4.1.2.17, 4.1.2.-]. Catalysed by ribulose 1-phosphate aldolase (K01636).
Glycolaldehyde <=> Glycolate. Reaction R01333: Glycolaldehyde + NAD+ + H2O <=> Glycolate + NADH + H+ [EC 1.2.1.21]. Catalysed by lactaldehyde dehydrogenase / glycolaldehyde dehydrogenase (aldA, K07248). Genes: E. coli aldA.
Glycolate <=> Glyoxylate. Reaction R00465: Glycolate + NADP+ <=> Glyoxylate + NADPH + H+ [EC 1.1.1.79]. Catalysed by glyoxylate/hydroxypyruvate reductase (GRHPR, K00049); glyoxylate/hydroxypyruvate/2-ketogluconate reductase (ghrB, K00090); glyoxylate/hydroxypyruvate reductase (ghrA, K12972); glyoxylate/hydroxypyruvate reductase (HPR2_3, K15919); glyoxylate/succinic semialdehyde reductase (GLYR, K18121). Genes: human GRHPR; Arabidopsis HPR3, AT1G79870, GLYR2, GLYR1; E. coli ghrB, ghrA.
Glycolate => Glyoxylate. Reaction R00476: Glycolate + Acceptor <=> Glyoxylate + Reduced acceptor [EC 1.1.99.14]. Catalysed by glycolate dehydrogenase FAD-linked subunit (glcD, K00104); glycolate dehydrogenase FAD-binding subunit (glcE, K11472); glycolate dehydrogenase iron-sulfur subunit (glcF, K11473). Genes: E. coli glcD, glcE, glcF.
Glycolate <=> Glyoxylate. Reaction R00717: Glycolate + NAD+ <=> Glyoxylate + NADH + H+ [EC 1.1.1.26, 1.1.1.29]. Catalysed by glyoxylate reductase (gyaR, GOR1, K00015); glycerate dehydrogenase (hprA, K00018); glycerate dehydrogenase (HPR1, K15893). Genes: budding yeast GOR1; Arabidopsis HPR.
L-Glutamate => L-Glutamine. Reaction R00253: ATP + L-Glutamate + Ammonia <=> ADP + Orthophosphate + L-Glutamine [EC 6.3.1.2]. Catalysed by glutamine synthetase (glnA, GLUL, K01915). Genes: human GLUL; budding yeast GLN1; Arabidopsis GLN1;5, GSR2, GLN1.3, GLN1;4, GS2, GSR_1; E. coli glnA.
L-Glutamine + 2-Oxoglutarate => L-Glutamate. Reaction R00021: 2 L-Glutamate + 2 Oxidized ferredoxin <=> L-Glutamine + 2-Oxoglutarate + 2 Reduced ferredoxin + 2 H+ [EC 1.4.7.1]. Catalysed by glutamate synthase (ferredoxin) (GLU, gltS, K00284). Genes: Arabidopsis GLU2, GLU1.
Hydroxypyruvate => Glycolaldehyde. Reaction R01393: Hydroxypyruvate <=> Glycolaldehyde + CO2 [EC 4.1.1.40]. Enzyme: hydroxypyruvate decarboxylase.
Reaction R01394: Hydroxypyruvate <=> 2-Hydroxy-3-oxopropanoate [EC 5.3.1.22]. Catalysed by hydroxypyruvate isomerase (hyi, gip, K01816). Genes: human HYI; E. coli hyi.
D-Glycerate <=> 2-Hydroxy-3-oxopropanoate. Reaction R01745: D-Glycerate + NAD+ <=> 2-Hydroxy-3-oxopropanoate + NADH + H+ [EC 1.1.1.60]. Catalysed by 2-hydroxy-3-oxopropionate reductase (garR, glxR, K00042). Genes: E. coli glxR, garR.
D-Glycerate <=> 2-Hydroxy-3-oxopropanoate. Reaction R01747: D-Glycerate + NADP+ <=> 2-Hydroxy-3-oxopropanoate + NADPH + H+ [EC 1.1.1.60]. Catalysed by 2-hydroxy-3-oxopropionate reductase (garR, glxR, K00042). Genes: E. coli glxR, garR.
D-Glycerate => 2-Hydroxy-3-oxosuccinate. Reaction R01749: D-Glycerate + NAD+ + CO2 <=> 2-Hydroxy-3-oxosuccinate + NADH + H+ [EC 1.1.1.92]. Enzyme: oxaloglycolate reductase (decarboxylating).
2-Hydroxy-3-oxosuccinate <=> Dihydroxyfumarate. Reaction R03128: Dihydroxyfumarate <=> 2-Hydroxy-3-oxosuccinate. Non-enzymatic.
Dihydroxyfumarate => Hydroxypyruvate. Reaction R01390: Hydroxypyruvate + CO2 <=> Dihydroxyfumarate. Non-enzymatic.
Dihydroxyfumarate => 2-Hydroxy-3-oxopropanoate. Reaction R03127: Dihydroxyfumarate <=> 2-Hydroxy-3-oxopropanoate + CO2 [EC 4.1.1.54]. Enzyme: dihydroxyfumarate decarboxylase.
D-Glycerate => 2-Hydroxy-3-oxosuccinate. Reaction R01750: D-Glycerate + NADP+ + CO2 <=> 2-Hydroxy-3-oxosuccinate + NADPH + H+ [EC 1.1.1.92]. Enzyme: oxaloglycolate reductase (decarboxylating).
D-Glycerate => 2-Phospho-D-glycerate. Reaction R08572: D-Glycerate + ATP <=> 2-Phospho-D-glycerate + ADP [EC 2.7.1.165]. Catalysed by glycerate 2-kinase (glxK, garK, K00865); glycerate 2-kinase (gck, gckA, K11529). Genes: human GLYCTK; E. coli glxK, garK.
Acetate => Acetyl-CoA. Reaction R00235: ATP + Acetate + CoA <=> AMP + Diphosphate + Acetyl-CoA [EC 6.2.1.1]. Catalysed by acetyl-CoA synthetase (ACSS1_2, acs, K01895); acetate/butyrate---CoA ligase (AAE7, ACN1, K01913). Genes: human ACSS2, ACSS1; budding yeast ACS1, ACS2; Arabidopsis ACS, AAE7; E. coli acs.
(R,R)-Tartaric acid <=> Oxaloacetate. Reaction R00339: (R,R)-Tartaric acid <=> Oxaloacetate + H2O [EC 4.2.1.32]. Catalysed by L(+)-tartrate dehydratase alpha subunit (ttdA, K03779); L(+)-tartrate dehydratase beta subunit (ttdB, K03780). Genes: E. coli ttdA, ttdB.
Reaction R00470: 4-Hydroxy-2-oxoglutarate <=> Pyruvate + Glyoxylate [EC 4.1.3.16, 4.1.3.42]. Catalysed by 2-dehydro-3-deoxyphosphogluconate aldolase / (4S)-4-hydroxy-2-oxoglutarate aldolase (eda, K01625); 4-hydroxy-2-oxoglutarate aldolase (HOGA1, K18123). Genes: human HOGA1; E. coli eda.
Reaction R00477: 3-Oxalomalate <=> Oxaloacetate + Glyoxylate [EC 4.1.3.13]. Enzyme: oxalomalate lyase.
N-Formylderivatives => Formate. Reaction R00524: Formamide + H2O <=> Formate + Ammonia [EC 3.5.1.49]. Catalysed by formamidase (fmdA, K01455); formamidase (amiF, K28761). Genes: Arabidopsis AT4G37550, AT4G37560.
N-Formylderivatives => Formate. Reaction R00525: N-Formyl-L-glutamate + H2O <=> Formate + L-Glutamate [EC 3.5.1.68]. Catalysed by N-formylglutamate deformylase (hutG, K01458).
N-Formylderivatives => Formate. Reaction R00526: N-Formyl-L-aspartate + H2O <=> Formate + L-Aspartate [EC 3.5.1.15, 3.5.1.8]. Enzyme: aspartoacylase.
N-Formylderivatives => Formate. Reaction R00653: N-Formylmethionine + H2O <=> Formate + L-Methionine [EC 3.5.1.31]. Enzyme: formylmethionine deformylase.
N-Formylderivatives => Formate. Reaction R00944: 10-Formyltetrahydrofolate + H2O <=> Formate + Tetrahydrofolate [EC 3.5.1.10]. Catalysed by formyltetrahydrofolate deformylase (purU, K01433). Genes: Arabidopsis AT4G17360, AT5G47435; E. coli purU.
Ethylene glycol <=> Glycolaldehyde. Reaction R01781: Ethylene glycol + NAD+ <=> Glycolaldehyde + NADH + H+ [EC 1.1.1.77, 1.1.1.-]. Catalysed by lactaldehyde reductase (fucO, K00048); glycolaldehyde reductase (K26209). Genes: E. coli fucO.
N-Formylderivatives => Formate. Reaction R01959: L-Formylkynurenine + H2O <=> Formate + L-Kynurenine [EC 3.5.1.9]. Catalysed by arylformamidase (AFMID, K01432); arylformamidase (kynB, K07130); kynurenine formamidase (BNA7, K14263). Genes: human AFMID; budding yeast BNA7.
N-Formylderivatives => Formate. Reaction R02509: N,N-Dimethylformamide + H2O <=> Dimethylamine + Formate [EC 3.5.1.56]. Catalysed by N,N-dimethylformamidase large subunit (dmfA2, K03418); N,N-dimethylformamidase small subunit (dmfA1, K25305).
Reaction R02546: (R,R)-Tartaric acid <=> meso-Tartaric acid [EC 5.1.2.5]. Enzyme: tartrate epimerase.
meso-Tartaric acid <=> Dihydroxyfumarate. Reaction R02544: meso-Tartaric acid + NAD+ <=> Dihydroxyfumarate + NADH + H+ [EC 1.3.1.7]. Enzyme: meso-tartrate dehydrogenase.
meso-Tartaric acid <=> 2-Hydroxy-3-oxosuccinate. Reaction R02545: meso-Tartaric acid + NAD+ <=> 2-Hydroxy-3-oxosuccinate + NADH + H+ [EC 1.1.1.93]. Catalysed by tartrate dehydrogenase/decarboxylase / D-malate dehydrogenase (ttuC, dmlA, K07246). Genes: E. coli dmlA.
trans-2,3-Epoxysuccinate <=> meso-Tartaric acid. Reaction R02547: trans-2,3-Epoxysuccinate + H2O <=> meso-Tartaric acid [EC 3.3.2.4]. Enzyme: 4.2.1.38 Transferred to.
(R,R)-Tartaric acid <=> 2-Hydroxy-3-oxosuccinate. Reaction R06180: (R,R)-Tartaric acid + NAD+ <=> 2-Hydroxy-3-oxosuccinate + NADH + H+ [EC 1.1.1.93]. Catalysed by tartrate dehydrogenase/decarboxylase / D-malate dehydrogenase (ttuC, dmlA, K07246). Genes: E. coli dmlA.

Other compounds on the map
Succinate (C00042)

This pathway is Glyoxylate and dicarboxylate metabolism.
KEGG reference pathway map00630
Class: Metabolism > Carbohydrate metabolism

Modules
Glyoxylate cycle (M00012)
Ethylmalonyl pathway (M00373)
Methylaspartate cycle (M00740)
Propanoyl-CoA metabolism, propanoyl-CoA => succinyl-CoA (M00741)
Glycine cleavage system (M00621)
Photorespiration (M00532)
Pentose bisphosphate pathway (nucleoside degradation), archaea, nucleoside/NMP => 3-PGA/glycerone phosphate (M00968)

Related pathways
Glycolysis / Gluconeogenesis (map00010)
Citrate cycle (TCA cycle) (map00020)
Pentose phosphate pathway (map00030)
Ascorbate and aldarate metabolism (map00053)
Fatty acid degradation (map00071)
Purine metabolism (map00230)
Alanine, aspartate and glutamate metabolism (map00250)
Glycine, serine and threonine metabolism (map00260)
Cysteine and methionine metabolism (map00270)
Pyruvate metabolism (map00620)
Carbon fixation by Calvin cycle (map00710)
Vitamin B6 metabolism (map00750)
Nitrogen metabolism (map00910)

Cross-references
GO: 0046487 0043648

References
Njau RK et al. Novel beta-hydroxyacid dehydrogenases in Escherichia coli and Haemophilus influenzae. J Biol Chem 275:38780-6 (2000) doi:10.1074/jbc.M007432200
Zarzycki J et al. Mesaconyl-coenzyme A hydratase, a new enzyme of two central carbon metabolic pathways in bacteria. J Bacteriol 190:1366-74 (2008) doi:10.1128/JB.01621-07
Erb TJ et al. Ethylmalonyl-CoA mutase from Rhodobacter sphaeroides defines a new subclade of coenzyme B12-dependent acyl-CoA mutases. J Biol Chem 283:32283-93 (2008) doi:10.1074/jbc.M805527200
Coschigano KT et al. Arabidopsis gls mutants and distinct Fd-GOGAT genes. Implications for photorespiration and primary nitrogen assimilation. Plant Cell 10:741-52 (1998) PMID:9596633
Masclaux-Daubresse C et al. Glutamine synthetase-glutamate synthase pathway and glutamate dehydrogenase play distinct roles in the sink-source nitrogen cycle in tobacco. Plant Physiol 140:444-56 (2006) doi:10.1104/pp.105.071910
Khomyakova M et al. A methylaspartate cycle in haloarchaea. Science 331:334-7 (2011) doi:10.1126/science.1196544
Serrano JA and Bonete MJ. Sequencing, phylogenetic and transcriptional analysis of the glyoxylate bypass operon (ace) in the halophilic archaeon Haloferax volcanii. Biochim Biophys Acta 1520:154-62 (2001) doi:10.1016/S0167-4781(01)00263-9
PubMed ids linked to this entry: 10978349, 11513957, 16407450, 18065535, 18819910, 21252347, 9596633
